Pathway figure: Nutraceuticals as Modulators of Autophagy: Relevance in Parkinson’s Disease
Paper: Nutraceuticals as Modulators of Autophagy: Relevance in Parkinson’s Disease. Michał Rakowski, et al. Int J Mol Sci. 2022 Apr;23(7):3625. PMC8998447, F1
Text mining of the figure suggests these Homo sapiens genes: CTSD, MTOR, LAMP2, ULK1, ATG5, ATG12, ATG7
Text mining of the figure suggests these Mus musculus genes: Ctsd, Mtor, Lamp2, Ulk1, Atg5, Atg12, Atg7, Pd

Caption: Diagram presenting modulation of the autophagy pathway in mammalian nerve cells induced by factors used to establish a research PD model. The green arrows indicate induction of mRNA/protein expression, whereas the red arrows indicate an inhibitory effect of the presented compounds. Additionally, the protein–protein interactions are shown, in which the yellow arrows indicate induction of mRNA/protein expression, whereas the black arrows indicate an inhibitory effect.
